ambiguine A (cpd34468) in ModelSEED biochemistry

formula C26H31ClN2, charge 0, mass 406.997; SMILES [C-]#[N+][C@@H]1[C@@H]2c3c(C(C)(C)C=C)[nH]c4cccc(c34)C(C)(C)[C@H]2C[C@@H](Cl)[C@]1(C)C=C; InChIKey GHYIJWADNLIVDB-UMIISBCRSA-N

MetaCyc CPD-20775

Formed in:
- O2 + 2-Oxoglutarate + H+ + Cl- + ambiguine H => H2O + CO2 + Succinate + ambiguine A (rxn45448)
- DMAPP + hapalindole G <=> PPi + ambiguine A (rxn47434)